SEED subsystem: Polyadenylation bacterial

Bacterial RNA polyadenylation apears to be a signal for RNA degradation.

Variants:
1 = poly(A) polymerase without Hfq
2 = poly(A) polymerase and Hfq

Hfq is included because of evidence for a functional association with poly(A) polymerase:

Mohanty, B. K., Maples, V. F., and Kushner, S. R. 2004. The Sm-like protein Hfq regulates polyadenylation dependent mRNA decay in Escherichia coli. Mol. Microbiol. 54: 905-920.

Hfq protein has limited phylogenetic distribution. PSI-BLAST very impressively finds a set of proteins, and nothing else close.
Present in Aquifex
Present in Thermotoga
Present in many, but not all Proteobacteria (no epsilons, not rickettsia group)
Present Leptospira, but not Treponema
Present in Bacillus and relatives, but not in most low G+C gram positives
not in high G+C gram positives
not in cyanobacteria
not in Chloroflexus
not in Deinococcus and Thermus
not in Chlamydia group

Polyribonucleotide nucleotidyltransferase is included because of evidence for functional association.

tRNA nucleotidyltransferase (EC 2.7.7.25) is included because it is a difficult-to-separate paralogue of Poly(A) polymerase (EC 2.7.7.19).